resolvin D biosynthesis

Source: MetaCyc pathway diagram

Processes:
1. H2O + a [glycerolipid]-(4Z,7Z,10Z,13Z,16Z,19Z)-docosahexaenoate => H+ + (4Z,7Z,10Z,13Z,16Z,19Z)-docosahexaenoate + a glycerolipid
2. (4Z,7Z,10Z,13Z,16Z,19Z)-docosahexaenoate + O2 => 17S-hydroperoxydocosahexaenoate
   catalysed by: 15-LOX [plasma membrane]
3. NADPH + H+ + 17S-hydroperoxydocosahexaenoate => 17S-hydroxydocosahexaenoate + NADP+ + H2O
4. 17S-hydroxydocosahexaenoate + O2 => 7S-hydroperoxy,17S-hydroxy-docosahexaenoate
   catalysed by: 5-LO
5. 7S-hydroperoxy,17S-hydroxy-docosahexaenoate => 7,8-epoxy-17S-hydroxy-docosahexaenoate + H2O
6. H2O + 7,8-epoxy-17S-hydroxy-docosahexaenoate => resolvin D2
7. 7,8-epoxy-17S-hydroxy-docosahexaenoate + H2O => resolvin D1
8. O2 + 17S-hydroxydocosahexaenoate => 4S-hydroperoxy,17S-hydroxy-docosahexaenoate
   catalysed by: 5-LO
9. 4S-hydroperoxy,17S-hydroxy-docosahexaenoate => 4(5)-epoxy-17S-hydroxy-docosahexaenoate + H2O
10. 4(5)-epoxy-17S-hydroxy-docosahexaenoate + H2O => resolvin D3
11. H2O + 4(5)-epoxy-17S-hydroxy-docosahexaenoate => resolvin D4

Identifier: PWY66-397
